Malonyl-CoA biosynthesis in Brucella melitensis biotype 1 (strain ATCC 23456 / CCUG 17765 / NCTC 10094 / 16M)

Class: Lipid metabolism

Sub-pathway: malonyl-CoA from acetyl-CoA
Step 1 of 1: Acetyl-coenzyme A carboxylase carboxyl transferase subunit alpha, gene accA (BMEI0039), UniProt Q8YJP3, EC 2.1.3.15
  N(6)-carboxybiotinyl-L-lysyl-[protein] + acetyl-CoA = N(6)-biotinyl-L-lysyl-[protein] + malonyl-CoA [RHEA:54728]
  Location: Cytoplasm
  Evidence for the pathway: by sequence model
Step 1 of 1: Acetyl-coenzyme A carboxylase carboxyl transferase subunit beta, gene accD (BMEI2020), UniProt Q8YE58, EC 2.1.3.15
  N(6)-carboxybiotinyl-L-lysyl-[protein] + acetyl-CoA = N(6)-biotinyl-L-lysyl-[protein] + malonyl-CoA [RHEA:54728]
  Location: Cytoplasm
  Function: Component of the acetyl coenzyme A carboxylase (ACC) complex. Biotin carboxylase (BC) catalyzes the carboxylation of biotin on its carrier protein (BCCP) and then the CO(2) group is transferred by the transcarboxylase to acetyl-CoA to form malonyl-CoA.
  Evidence for the pathway: by sequence model
